Reaction: L-methionyl(44)-[F-actin] (MNXM1090473) + O2 (MNXM735438) + NADPH (MNXM738702) = L-methionyl(44)-(R)-S-oxide-[F-actin] (MNXM1090475) + NADP(+) (MNXM5) + H2O (WATER)
Not balanced or not checked.
Compounds:
- L-methionyl(44)-[F-actin] (MNXM1090473; rheaG:12463)
- O2 (MNXM735438; chebi:15379), O2, charge 0, SMILES O=O
- NADPH (MNXM738702; chebi:57783), C21H26N7O17P3, charge -4, SMILES NC(=O)C1=CN([C@@H]2O[C@H](COP(=O)([O-])OP(=O)([O-])OC[C@H]3O[C@@H](N4C=NC5=C4N=CN=C5N)[C@H](OP(=O)([O-])[O-])[C@@H]3O)[C@@H](O)[C@H]2O)C=CC1
- L-methionyl(44)-(R)-S-oxide-[F-actin] (MNXM1090475; rheaG:12465)
- NADP(+) (MNXM5; chebi:58349), C21H25N7O17P3, charge -3, SMILES NC(=O)C1=CC=C[N+]([C@@H]2O[C@H](COP(=O)([O-])OP(=O)([O-])OC[C@H]3O[C@@H](N4C=NC5=C4N=CN=C5N)[C@H](OP(=O)([O-])[O-])[C@@H]3O)[C@@H](O)[C@H]2O)=C1
- H2O (WATER; mnx:WATER), H2O, charge 0, SMILES [H]O[H]

The same reaction in each source database:
- Rhea: L-methionyl(44)-[F-actin] + NADPH + O2 + H(+) = L-methionyl(44)-(R)-S-oxide-[F-actin] + NADP(+) + H2O

Names: F-actin monooxygenase
EC numbers: 1.14.13.225 (F-actin monooxygenase)
Source identifiers: Rhea 24722
MetaNetX MNXR166367
